[histone H3]-trimethyl-L-lysine9 demethylase
EC 1.14.11.66
Class: Oxidoreductases > Acting on paired donors, with incorporation or reduction of molecular oxygen > With 2-oxoglutarate as one donor, and incorporation of one atom of oxygen into each donor
Systematic name: [histone H3]-N6,N6,N6-trimethyl-L-lysine9,2-oxoglutarate:oxygen oxidoreductase
Also called: KDM4A (gene name); KDM4B (gene name); KDM4C (gene name); KDM4D (gene name); JHDM3A (gene name); JMJD2 (gene name); JMJD2A (gene name); GASC1 (gene name)

Reaction:
* a [histone H3]-N6,N6,N6-trimethyl-L-lysine9 + 2 2-oxoglutarate + 2 O2 = a [histone H3]-N6-methyl-L-lysine9 + 2 succinate + 2 formaldehyde + 2 CO2 (overall reaction)
* (1a) a [histone H3]-N6,N6,N6-trimethyl-L-lysine9 + 2-oxoglutarate + O2 = a [histone H3]-N6,N6-dimethyl-L-lysine9 + succinate + formaldehyde + CO2
* (1b) a [histone H3]-N6,N6-dimethyl-L-lysine9 + 2-oxoglutarate + O2 = a [histone H3]-N6-methyl-L-lysine9 + succinate + formaldehyde + CO2

Reactions in KEGG:
* Protein N6,N6-dimethyl-L-lysine + 2-Oxoglutarate + Oxygen <=> Protein N6-methyl-L-lysine + Succinate + Formaldehyde + CO2 (R09510)
* Protein N6,N6,N6-trimethyl-L-lysine + 2 2-Oxoglutarate + 2 Oxygen <=> Protein N6-methyl-L-lysine + 2 Succinate + 2 Formaldehyde + 2 CO2 (R12459)
* Protein N6,N6,N6-trimethyl-L-lysine + 2-Oxoglutarate + Oxygen <=> Protein N6,N6-dimethyl-L-lysine + Succinate + Formaldehyde + CO2 (R12460)

Substrates:
* [histone H3]-N6,N6,N6-trimethyl-L-lysine9; 2-oxoglutarate; O2; [histone H3]-N6,N6-dimethyl-L-lysine9

Products:
* [histone H3]-N6-methyl-L-lysine9; succinate; formaldehyde; CO2; [histone H3]-N6,N6-dimethyl-L-lysine9

Comment:
* Requires iron(II). This entry describes a group of enzymes that demethylate N-methylated Lys-9 residues in the tail of the histone protein H3 (H3K9). This lysine residue can exist in three methylation states (mono-, di- and trimethylated), but this group of enzymes only act on the the tri- and di-methylated forms. The enzymes are dioxygenases and act by hydroxylating the methyl group, forming an unstable hemiaminal that leaves as formaldehyde. cf. EC 1.14.11.65, [histone H3]-dimethyl-L-lysine9 demethylase.

Orthologs:
* [histone H3]-trimethyl-L-lysine9/36 demethylase (KDM4, JMJD2, K06709): human KDM4F, KDM4B, KDM4C, KDM4E, KDM4D, KDM4A
* protein-L-histidine (3S)-3-hydroxylase / [histone H3]-trimethyl-L-lysine9 demethylase (RIOX2, MINA, K21760): human RIOX2

History:
* EC 1.14.11.66 created 2019

References:
* Cloos PA et al. The putative oncogene GASC1 demethylates tri- and dimethylated lysine 9 on histone H3. Nature 442:307-11 (2006) PMID:16732293
* Fodor BD et al. Jmjd2b antagonizes H3K9 trimethylation at pericentric heterochromatin in mammalian cells. Genes Dev 20:1557-62 (2006) PMID:16738407
* Klose RJ et al. The transcriptional repressor JHDM3A demethylates trimethyl histone H3 lysine 9 and lysine 36. Nature 442:312-6 (2006) PMID:16732292
* Whetstine JR et al. Reversal of histone lysine trimethylation by the JMJD2 family of histone demethylases. Cell 125:467-81 (2006) PMID:16603238
